(GlcNAc)4 (Man)5 (Asn)1
KEGG glycan G10685

Properties:
- Mass: 1623.5 (Asn)
- Composition: (GlcNAc)4 (Man)5 (Asn)1
